A human signalling or metabolic network element (an asterisk marks a variant)

[Definition]
DCE -- GST -> C20304 -> C14874 == DNA

[Steps]
(1) DCE (1, 2-Dichloroethane) is converted or moved to C20304 (S-(2-Chloroethyl)glutathione) by GST (GSTO2, GSTA5, GSTA1, GSTA2, GSTA3, GSTA4, GSTM1, GSTM2, GSTM3, GSTM4, GSTM5, GSTP1, GSTT1, GSTT2, MGST1, MGST2, MGST3, GSTT2B, GSTO1).
(2) C20304 leads to C14874 (Glutathione episulfonium ion).
(3) C14874 forms a complex with DNA.

[Perturbants]
- C06752 (DCE)  1,2-Dichloroethane

[Metabolites]
- S-(2-Chloroethyl)glutathione (C20304)
- Glutathione episulfonium ion (C14874)
- DNA (C00039)

[Genes]
- GSTO2; glutathione S-transferase omega 2 (GeneID 119391)
- GSTA5; glutathione S-transferase alpha 5 (GeneID 221357)
- GSTA1; glutathione S-transferase alpha 1 (GeneID 2938)
- GSTA2; glutathione S-transferase alpha 2 (GeneID 2939)
- GSTA3; glutathione S-transferase alpha 3 (GeneID 2940)
- GSTA4; glutathione S-transferase alpha 4 (GeneID 2941)
- GSTM1; glutathione S-transferase mu 1 (GeneID 2944)
- GSTM2; glutathione S-transferase mu 2 (GeneID 2946)
- GSTM3; glutathione S-transferase mu 3 (GeneID 2947)
- GSTM4; glutathione S-transferase mu 4 (GeneID 2948)
- GSTM5; glutathione S-transferase mu 5 (GeneID 2949)
- GSTP1; glutathione S-transferase pi 1 (GeneID 2950)
- GSTT1; glutathione S-transferase theta 1 (GeneID 2952)
- GSTT2; glutathione S-transferase theta 2 (gene/pseudogene) (GeneID 2953)
- MGST1; microsomal glutathione S-transferase 1 (GeneID 4257)
- MGST2; microsomal glutathione S-transferase 2 (GeneID 4258)
- MGST3; microsomal glutathione S-transferase 3 (GeneID 4259)
- GSTT2B; glutathione S-transferase theta 2B (GeneID 653689)
- GSTO1; glutathione S-transferase omega 1 (GeneID 9446)

This network is DCE to DNA adducts.
KEGG network element N01386, Homo sapiens
Type: Env factor

[Network maps]
- DNA adduct formation (cancer) (nt06250)

[Pathways]
- Chemical carcinogenesis - DNA adducts (hsa05204)

[Diseases]
- Hepatic angiosarcoma (H01557)
- Breast cancer (H00031)

[References]
- Gwinn MR et al. A review of the genotoxicity of 1,2-dichloroethane (EDC). Mutat Res 727:42-53 (2011) doi:10.1016/j.mrrev.2011.01.001
- Luch A. Nature and nurture - lessons from chemical carcinogenesis. Nat Rev Cancer 5:113-25 (2005) doi:10.1038/nrc1546
- Myers JL. Development of an inhalation unit risk factor for ethylene dichloride. Inhal Toxicol 28:403-9 (2016) doi:10.1080/08958378.2016.1188187
- Baertsch A et al. Effect of inhalation exposure regimen on DNA binding potency of 1,2-dichloroethane in the rat. Arch Toxicol 65:169-76 (1991) PMID:2053843
